Mir15a (MGI:MGI:2676841)
GO-CAM causal activity model. Organism: Mus musculus.

Annotated activities:
- Mir15a acts causally upstream of or within response to bacterium [PMID 24205035]
- Mir15a acts causally upstream of or within response to oxygen levels [PMID 19188439]
- Mir15a acts causally upstream of or within ossification [PMID 25751060]
- Mir15a acts causally upstream of or within cellular response to amino acid stimulus (occurs in liver) [PMID 20548288]
- Mir15a acts causally upstream of or within long-term synaptic potentiation [PMID 25858512]
- Mir15a acts causally upstream of or within Wnt signaling pathway (occurs in skin) [PMID 16682203]
- Mir15a acts causally upstream of or within negative regulation of gene expression [PMID 19416898]
- Mir15a acts causally upstream of or within cellular response to lipopolysaccharide [PMID 18762567]